tfeb (ZFIN:ZDB-GENE-090807-3)
Organism: Danio rerio
Type: Gene Ontology causal activity model

Annotated activities:
- tfeb acts causally upstream of or within central nervous system myelination [PMID 30399334]